Curated chemical-gene interactions, Comparative Toxicogenomics Database
Organism: Mus musculus

The compound analog results in increased activity of protein:
- Nqo1 (PMID 23662135)

Effects on cell and tissue processes:
- the compound results in decreased cellular metabolic process, in Blood, Cell Line, Tumor (PMID 1240811)

Compound: Diterpenes (MeSH D004224)
